Reactions and enzymes of one metabolic pathway
- aryldialkylphosphatase (EC 3.1.8.1) [Homo sapiens PON1, PON3; Mus musculus Pon1, Pon3]: chlorpyrifos + H2O = 3,5,6-trichloro-pyridin-2-ol + diethyl thiophosphate
   note: natural substrates
   ids: MetaCyc RXN-20725; BRENDA BS380573
- no enzyme assigned;  (EC 3.13.1): Diethylthiophosphoric acid + H2O <=> Diethylphosphoric acid + Hydrogen sulfide
   note: natural substrates
   ids: KEGG R05486; MetaCyc PHOSPHO-DETHIO-RXN
Gene names in square brackets are Swiss-Prot proteins with that EC number.

Pathway: chlorpyrifos degradation (MetaCyc pathway; reactions matched in BKMS-react)